Flavanone 7-O-glucoside (cpd02485) in ModelSEED biochemistry

formula C21H22O8, charge 0, mass 402.0; SMILES O=C1CC(c2ccccc2)Oc2cc(O[C@@H]3O[C@H](CO)[C@@H](O)[C@H](O)[C@H]3O)ccc21; InChIKey HPMCYOSTTZQBAP-UZQFATADSA-N

Synonyms: 4-oxo-2-phenyl-3,4-dihydro-2H-chromen-7-yl beta-D-glucopyranoside; Flavanone 7-O-beta-D-glucoside; flavanone 7-O-beta-D-glucoside

KEGG C04007; ChEBI 27590

Formed in:
- UDP-glucose + Flavanone => UDP + Flavanone 7-O-glucoside (rxn05077, EC 2.4.1.185)
- UDP-glucose + (2S)-Flavanone => UDP + Flavanone 7-O-glucoside (rxn15671, EC 2.4.1.185)
Consumed in:
- UDP-L-rhamnose + Flavanone 7-O-glucoside <=> UDP + H+ + Flavanone 7-O-[beta-L-rhamnosyl-(1->2)-beta-D-glucoside] (rxn05078, EC 2.4.1.236)